Organism: Burkholderia ambifaria (strain MC40-6)

Regulator: HTH-type transcriptional regulator BetI, gene betI (BamMC406_5035), UniProt B1Z032
  Function: Repressor involved in the biosynthesis of the osmoprotectant glycine betaine. It represses transcription of the choline transporter BetT and the genes of BetAB involved in the synthesis of glycine betaine (By similarity).

Sub-pathway: betaine aldehyde from choline (cytochrome c reductase route)
Step 1 of 1: Oxygen-dependent choline dehydrogenase, gene betA (BamMC406_5037), UniProt B1Z034, EC 1.1.99.1, 1.2.1.8
  choline + A = betaine aldehyde + AH2 [RHEA:17433]
  betaine aldehyde + NAD(+) + H2O = glycine betaine + NADH + 2 H(+) [RHEA:15305]
  Cofactors: FAD
  Function: Involved in the biosynthesis of the osmoprotectant glycine betaine. Catalyzes the oxidation of choline to betaine aldehyde and betaine aldehyde to glycine betaine at the same rate.
  Evidence for the pathway: by sequence model

Sub-pathway: betaine from betaine aldehyde
Step 1 of 1: Betaine aldehyde dehydrogenase, gene betB (BamMC406_5036), UniProt B1Z033, EC 1.2.1.8
  betaine aldehyde + NAD(+) + H2O => glycine betaine + NADH + 2 H(+) [RHEA:15305]
  Cofactors: K(+)
  Evidence for the pathway: by sequence model

Pathway: betaine biosynthesis via choline pathway (amine and polyamine biosynthesis) in Burkholderia ambifaria (strain MC40-6).
